Relations of Homo sapiens FGA in Comparative Toxicogenomics Database, through Pathway Commons
This database curates links between chemicals and genes. Its gene-to-gene pairs are inferred by rule, often only because both genes are linked to the same chemical, so the cited papers may not show a direct effect.

FGA has its expression controlled by PPARG [PMID 35734227].
FGA has its state changed by CA1 [PMID 23720494, 23896426]; CYP3A4 [PMID 12616980, 12616983, 12618251, 14561536, 15288212, 22524704]; EGF [PMID 1502195, 23896426]; HSPA1B [PMID 16513158, 23896426]; IFNA1 [PMID 16005709, 23896426]; IFNA13 [PMID 16005709, 23896426]; IFNG [PMID 19306086, 23896426]; IL1A [PMID 1502195, 9278552, 23896426]; IL1B [PMID 1502195, 23896426]; IL6 [PMID 16513158, 20471814, 21333594, 23896426]; LEP [PMID 10965932, 23896426]; MCOLN1 [PMID 20864526, 23896426]; MIR182 [PMID 22045813, 23896426]; MIR183 [PMID 22045813, 23896426]; MIR96 [PMID 22045813, 23896426]; NBDY [PMID 23720494, 23896426]; NGB [PMID 19154338, 23896426]; PPCDC [PMID 23720494, 23896426]; PSEN1 [PMID 21239495, 23896426]; SLC11A2 [PMID 19306086, 23896426]; SLC30A1 [PMID 18615482, 23896426]; SLC30A2 [PMID 17065149, 17126599, 17349999, 19494234, 19496757, 23896426]; SLC30A3 [PMID 17349999, 23896426]; SLC30A5 [PMID 17234632, 23896426]; SLC30A8 [PMID 16984975, 23896426].
FGA has its state changed by SLC39A1 [PMID 11301334, 12888280, 14525987, 15322118, 17126599, 23896426 and 1 more]; SLC39A4 [PMID 12801924, 14709598, 15322118, 17126599, 17202136, 23896426]; SLC39A6 [PMID 12839489, 17126599, 18272141, 23896426]; SLC39A8 [PMID 18390834, 23896426]; SLC8A1 [PMID 10329968, 23896426]; TNF [PMID 7532385, 16513158, 19306086, 23896426]; TRPM7 [PMID 23896426, 30770447]; TRPV5 [PMID 23896426, 23968883]; TRPV6 [PMID 21146870, 23896426].
FGA is affected by 1-naphthyl isothiocyanate [PMID 27344345]; 17alpha-ethynylestradiol [PMID 12616980, 12616983, 12618251, 14561536, 15288212]; 17beta-estradiol [PMID 17404688, 18692832, 20106945, 32622090]; 2,3,7,8-tetrachlorodibenzodioxine [PMID 11489354, 15703262, 16083274, 18061397, 19692669, 20106945 and 2 more]; 2-amino-14,16-dimethyloctadecan-3-ol [PMID 32044396]; 3,3',4,4',5-pentachlorobiphenyl [PMID 19692669]; ADP [PMID 17303692]; Arsenic [PMID 25304211]; CGP 52608 [PMID 28238834]; N(alpha)-methyl-L-tryptophan [PMID 31054353]; O-methyleugenol [PMID 32234424]; Silver [PMID 26014281]; Zinc deficiency; acetylsalicylic acid [PMID 17303692]; aflatoxin B1 [PMID 20106945, 27153756]; aldehyde [PMID 25014914]; azaspiracid [PMID 28939011]; azathioprine [PMID 22623647]; benzo[a]pyrene [PMID 16269432, 17690111, 18061397, 19770486, 21632981, 22316170 and 4 more]; benzo[a]pyrene diol epoxide I [PMID 26238291]; benzo[b]fluoranthene [PMID 17690111]; bisphenol A [PMID 21786754, 30903817]; butanal [PMID 26079696]; cadmium atom [PMID 36602393]; chlorpromazine [PMID 27344345].
FGA is affected by cisplatin [PMID 27392435]; cobalt dichloride [PMID 19376846, 24386269]; copper(II) sulfate [PMID 19549813]; cyclosporin A [PMID 20106945, 21163907, 21865292, 25562108, 27989131]; cylindrospermopsin [PMID 24921660]; dibenz[a,h]anthracene [PMID 17690111]; dicrotophos [PMID 28302478]; dienogest [PMID 15288212]; folic acid [PMID 17868486]; gestodene [PMID 12616980, 12616983, 12618251]; heparin [PMID 7895349]; levonorgestrel [PMID 12618251, 15288212]; methylmercury chloride [PMID 23179753]; nickel atom; norethisterone [PMID 14561536]; norgestimate [PMID 12618251]; paracetamol [PMID 27761495, 29067470]; pentanal [PMID 26079696]; perfluorooctanoic acid [PMID 18467677, 18804290, 19162173, 25868421, 26879310]; poly(ethylene glycol) [PMID 24888373]; progesterone [PMID 17404688, 18692832]; propanal [PMID 26079696]; quercetin [PMID 21632981]; silicon dioxide [PMID 25895662, 28425640]; silver molecular entity [PMID 29703973].
FGA is affected by sodium arsenite [PMID 25270620, 28589171, 29301061, 29361514, 37682722]; urethane [PMID 28818685]; valproic acid [PMID 23179753, 25979313, 27188386, 29154799, 29501571].
FGA is in a complex with FGB [PMID 19296670]; FGG [PMID 19296670]; RORA.